Relations of Homo sapiens LY6G6C in Comparative Toxicogenomics Database, through Pathway Commons
Pathway Commons computed the links between genes from records about chemicals. Many just mean that two genes share a chemical or a treatment in the cited papers.

LY6G6C is affected by Arsenic [PMID 32525701]; CGP 52608 [PMID 28238834]; Licochalcone B [PMID 33647349]; Resveratrol [PMID 23557933]; acrylamide [PMID 32763439]; aldehyde [PMID 25014914]; aristolochic acid A [PMID 33212167]; bisphenol A [PMID 31601247]; cadmium atom [PMID 24376830]; cisplatin [PMID 27392435]; crocidolite asbestos [PMID 25351596]; disodium selenite [PMID 18175754]; methylisothiazolinone [PMID 31629900]; paracetamol [PMID 22230336]; sodium arsenite [PMID 21457566].
LY6G6C is in a complex with RORA.